MNXR153313: CDP-diacylglycerol synthetase (n-C18:1)

Reaction: CTP (MNXM1103718) + 1,2-dioctadec-11-enoyl-sn-glycerol 3-phosphate (MNXM90511) = diphosphate (MNXM11) + CDP-1,2-dioctadec-11-enoylglycerol (MNXM736321)
Not balanced or not checked.
EC numbers: 2.7.7.41 (phosphatidate cytidylyltransferase)

The same reaction in each source database:
- ModelSEED rxn08312 (CDP-diacylglycerol synthetase (n-C18:1); DASYN181): CTP + 1,2-dioctadec-11-enoyl-sn-glycerol 3-phosphate = PPi + H+ + CDP-1,2-dioctadec-11-enoylglycerol
